Organism: Chlorobium phaeobacteroides (strain BS1)

Sub-pathway: 5-aminolevulinate from L-glutamyl-tRNA(Glu)
Step 1 of 2: Glutamyl-tRNA reductase, gene hemA (Cphamn1_0934), UniProt B3EPK1, EC 1.2.1.70
  (S)-4-amino-5-oxopentanoate + tRNA(Glu) + NADP(+) = L-glutamyl-tRNA(Glu) + NADPH + H(+) [RHEA:12344]
  Function: Catalyzes the NADPH-dependent reduction of glutamyl-tRNA(Glu) to glutamate 1-semialdehyde (GSA).
  Evidence for the pathway: by sequence model
Step 2 of 2: Glutamate-1-semialdehyde 2,1-aminomutase, gene hemL (Cphamn1_0202), UniProt B3EKJ7, EC 5.4.3.8
  (S)-4-amino-5-oxopentanoate = 5-aminolevulinate [RHEA:14265]
  Cofactors: pyridoxal 5'-phosphate
  Location: Cytoplasm
  Evidence for the pathway: by sequence model

Sub-pathway: coproporphyrinogen-III from 5-aminolevulinate
Step 2 of 4: Porphobilinogen deaminase, gene hemC (Cphamn1_0933), UniProt B3EPK0, EC 2.5.1.61
  4 porphobilinogen + H2O = hydroxymethylbilane + 4 NH4(+) [RHEA:13185]
  Cofactors: dipyrromethane
  Evidence for the pathway: by sequence model
Step 4 of 4: Uroporphyrinogen decarboxylase, gene hemE (Cphamn1_0287), UniProt B3EL29, EC 4.1.1.37
  uroporphyrinogen III + 4 H(+) = coproporphyrinogen III + 4 CO2 [RHEA:19865]
  Location: Cytoplasm
  Evidence for the pathway: by sequence model

Pathway: protoporphyrin-IX biosynthesis (porphyrin-containing compound metabolism) in Chlorobium phaeobacteroides (strain BS1).
